MNXR155429: Cysteine Transport by B0At3

Reaction: Na(+) [side 1] + chloride [side 1] + L-cysteine [side 1] = Na(+) [side 2] + chloride [side 2] + L-cysteine [side 2]
Mass and charge balanced. Transport between compartments.
Compounds:
- Na(+) (MNXM27; chebi:29101), Na, charge 1, SMILES [Na+]
- chloride (MNXM735978; chebi:17996), Cl, charge -1, SMILES [Cl-]
- L-cysteine (MNXM738068; chebi:35235), C3H7NO2S, charge 0, SMILES [NH3+][C@@H](CS)C(=O)[O-]

The same reaction in each source database:
- BiGG CYSB0AT3tc (Cysteine Transport by B0At3): Chloride [cytosol] + L-Cysteine [cytosol] + Sodium [cytosol] = Chloride [extracellular] + L-Cysteine [extracellular] + Sodium [extracellular]
- VMH CYSB0AT3tc: Sodium [extracellular] + L-cysteine [extracellular] + Chloride [extracellular] => Sodium [cytosol] + L-cysteine [cytosol] + Chloride [cytosol]
